Organism: Escherichia coli K-12 MG1655
Source: ECMDB

Reactions of these enzymes among the pathway's metabolites
1. D-Lactic acid => Pyruvaldehyde + Water (PMID 22102590); enzyme: Molecular chaperone Hsp31 and glyoxalase 3 (hchA)
2. Pyruvaldehyde + Water => D-Lactic acid + Hydrogen Ion; enzyme: Molecular chaperone Hsp31 and glyoxalase 3 (hchA)

Proteins
D-lactate dehydrogenase (dld, b2133, P06149); Molecular chaperone Hsp31 and glyoxalase 3 (hchA, b1967, P31658)

Metabolites
D-Lactic acid; Hydrogen ion; Pyruvaldehyde; Pyruvic acid; Water

Pathway: methylglyoxal degradation II (PW002084)